Tbx19 (T-box 19)
Mus musculus, TRRUST v2

Content: regulatory links found by sentence-based text mining and checked by hand

Activated targets (1):
- Pomc (pro-opiomelanocortin-alpha): PMID 11290323
